# AHR-ligand (Aryl hydrocarbon receptor, Ahr, UniProt Q8R4S6)

Organism: Mus musculus castaneus
Modifications: 2,3,7,8-tetrachlorodibenzo-p-dioxin on Ahr

## Function
Ligand-activated transcriptional activator. Binds to the XRE promoter region of genes it activates. Activates the expression of multiple phase I and II xenobiotic chemical metabolizing enzyme genes (such as the CYP1A1 gene). Mediates biochemical and toxic effects of halogenated aromatic hydrocarbons. Involved in cell-cycle regulation. Likely to play an important role in the development and maturation of many tissues. Regulates the circadian clock by inhibiting the basal and circadian expression of the core circadian component PER1. Inhibits PER1 by repressing the CLOCK-ARNTL/BMAL1 heterodimer mediated transcriptional activation of PER1 (By similarity). The heterodimer ARNT:AHR binds to core DNA sequence 5'-TGCGTG-3' within the dioxin response element (DRE) of target gene promoters and activates their transcription (By similarity).

## Reactions it takes part in
AHR-complex-ligand => Heat shock protein HSP 90-alpha + AHR-ligand
AHR-ligand + Aryl hydrocarbon receptor nuclear translocator => AHR-ligand-ARNT